Extended Metabolic Biosensor Design for Dynamic Pathway Regulation of Cell Factories
Extended Metabolic Biosensor Design for Dynamic Pathway Regulation of Cell Factories. Yadira Boada, et al. iScience. 2020 Jul 24;23(7):101305. PMC7334618, AF1

Figure.
